Relations of Homo sapiens CACNA1H in HumanCyc, through Pathway Commons
The pairs below are inferred automatically from reactions and complexes. Any citations are for those, not for the pair itself.

CACNA1H catalyses a step that follows the step catalysed by SLC24A1; SLC8A3.
CACNA1H catalyses a step that precedes the step catalysed by SLC24A1; SLC8A3.
CACNA1H controls transport of the chemical calcium(2+).